A pathway in Homo sapiens.

How the pathway is wired:
- GDNF stimulates [Development of ureteric collection system]
- GDNF leads to [GDNF/RET signaling axis]
- intermediate mesoderm leads to Metanephric mesenchyme
- intermediate mesoderm leads to stromal progenitors (PMID 34553766)
- intermediate mesoderm leads to PeriWolffian mesenchyme
- Metanephric mesenchyme leads to Ground state NPC
- Ground state NPC leads to NPC
- NPC leads to Primed NPC
- Primed NPC leads to Pretubular aggregate
- Pretubular aggregate leads to distal
- Pretubular aggregate leads to proximal
- distal leads to distal
- distal leads to intermediate
- distal leads to distal segment
- distal segment leads to DCT; CNT
- intermediate leads to Henle's loop
- Henle's loop leads to CTAL; MTAL; ATL; DTL2; DTL1
- proximal leads to proximal
- proximal leads to intermediate
- proximal leads to proximal segment
- proximal leads to parietal epithelial cells (Bowman's capsule)
- proximal leads to visceral epithelial cells (podocytes)
- proximal segment leads to S3; S2; S1
- parietal epithelial cells (Bowman's capsule) leads to parietal epithelial cells (Bowman's capsule)
- visceral epithelial cells (podocytes) leads to visceral epithelial cells (podocytes)
- stromal progenitors leads to integration into kidney
- stromal progenitors leads to pericytes
- stromal progenitors leads to Renin positive cell
- integration into kidney is converted to stromal progenitors within kidney
- stromal progenitors within kidney leads to EPO producing cells (PMID 27088801)
- stromal progenitors within kidney leads to Peripheral stroma
- stromal progenitors within kidney leads to pericytes (PMID 22034642)
- stromal progenitors within kidney leads to Vascular progenitors within kidney
- Peripheral stroma leads to Renal capsule
- Peripheral stroma leads to Cortical stroma
- Peripheral stroma leads to Medullary stroma
- Vascular progenitors within kidney leads to Angioblasts
- Angioblasts leads to Blood vessels
- PeriWolffian mesenchyme leads to Ureter smooth muscle
- PeriWolffian mesenchyme leads to Ureter mesenchyme
- PeriWolffian mesenchyme leads to pericytes
- paraxial mesoderm leads to stromal progenitors (Pathway in chicken; PMID 19272374)
- lateral mesoderm leads to mesenchyme around aorta
- mesenchyme around aorta leads to Vascular progenitors within kidney (PMID 16942767)
- mesenchyme around aorta leads to Blood vessels (PMID 28607473, 30758286)

Also drawn, without a connecting line: NOTCH2; KCTD1; HNF1B; PAX2; AP2B1; JAG1; CITED1; EMX2; WNT4; OSR1; FGF8; WT1; HNF4A; BMP7; LHX1; VSX2; HNF1A; NOTCH1; TLX1; SIX2; SIX1; FOXD1; EYA1; RSPO1; RSPO3; SMAD1; SMAD5; NPHS1; NPHS2; EGLN1; EGLN2; EGLN3; SFRP1; TBX18; PBX1; ALDH1A2; NTN1; SALL1; FAT4; FGF7; BMP4; DCN; TCF21; TNC; PDGFRB; WNT5A; ACTA2; AXIN2; DACT1; DES; TSHZ3; NT5E; EPO; KIT; KDR; REN; PECAM1

Members (58): RSPO1, RSPO3, REN, PECAM1, FGF8, KIT, NPHS2, KCTD1, FOXD1, KDR, NOTCH1, HNF1A, EYA1, BMP7, PDGFRB, AXIN2, PBX1, ACTA2, TBX18, OSR1, HNF4A, EMX2, CITED1, JAG1, SMAD1, AP2B1, NOTCH2, SALL1, WNT4, EPO, TSHZ3, GDNF, HNF1B, WT1, EGLN1, TCF21, DACT1, DES, SFRP1, FGF7, VSX2, WNT5A, LHX1, SIX1, NT5E, SIX2, PAX2, NPHS1, SMAD5, ALDH1A2, TLX1, EGLN2, EGLN3, BMP4, TNC, FAT4, NTN1, DCN

Pathway name: Markers of kidney cell lineage
Homo sapiens pathway, WikiPathways WP5236
Classified as: kidney interstitial fibroblast; parietal epithelial cell; regulatory pathway; CAKUT; kidney cell; progenitor cell; mesangial cell; pericyte cell; glomerular visceral epithelial cell

This pathway contains a timely and spatially differentiated map of cell markers for kidney development. These are relevant to study the congenital anomalies of kidney and urinary tract (CAKUT) disorders.

Linked pathways: Development of ureteric collection system; GDNF/RET signaling axis
Diagram labels: TIME; Development stage; engaged progenitors; elongated S-shaped; progenitors; S-shaped; mature nephron; renal vesicle; comma- shaped; connecting tubule; distal tubule; Henle's loop; Nephron; Proximal tubule; Glomerulus; differentiated stromal cells; juxtaglomerular location; capsule cells; Stroma; mesangial cells; interstitial fibroblasts; Blood vessels
Notes on components:
- EPO: Erythropoietin
- NT5E: membrane-bound enzyme ecto-50-nucleotidase (50NT)
- OSR1: Confirmed in mouse yet
- ALDH1A2: also known as RALDH2
- VSX2: alternative name HOX10
- TLX1: alternative name HOX11
Literature for components:
- PECAM1: PMID 30758286
- KIT: PMID 16942767
- KDR: PMID 16942767
- FOXD1: PMID 15634693
- AXIN2: PMID 23685333
- PBX1: PMID 12591246
- OSR1: PMID 18835385
- CITED1: PMID 17615577, 18061157
- TBX18: PMID 23685333
- TSHZ3: PMID 39420202
- FOXD1: PMID 8666231
- EGLN1: PMID 27088801
- DACT1: PMID 36066768
- SFRP1: PMID 11287180, 15634693
- SIX2: PMID 18682239
- ALDH1A2: PMID 15634693
- SIX2: PMID 18835385
- FOXD1: PMID 18835385
- CITED1: PMID 17615577
- VSX2: PMID 21858105
- TLX1: PMID 21858105
- EGLN2: PMID 27088801
- EGLN3: PMID 27088801
References:
- Bohnenpoll T et al. (2013) Tbx18 expression demarcates multipotent precursor populations in the developing urogenital system but is exclusively required within the ureteric mesenchymal lineage to suppress a renal stromal fate. Dev Biol. PMID 23685333
- Schmidt-Ott KM et al. (2006) c-kit delineates a distinct domain of progenitors in the developing kidney. Dev Biol. PMID 16942767
- Yoshino K et al. (2001) Secreted Frizzled-related proteins can regulate metanephric development. Mech Dev. PMID 11287180
- Kesdiren E et al. (2024) Heterozygous variants in the teashirt zinc finger homeobox 3 (TSHZ3) gene in human congenital anomalies of the kidney and urinary tract. Eur J Hum Genet. PMID 39420202
- Guillaume R et al. (2009) Paraxial mesoderm contributes stromal cells to the developing kidney. Dev Biol. PMID 19272374
- Yallowitz AR et al. (2011) Hox10 genes function in kidney development in the differentiation and integration of the cortical stroma. PLoS One. PMID 21858105
- Kobayashi H et al. (2016) Distinct subpopulations of FOXD1 stroma-derived cells regulate renal erythropoietin. J Clin Invest. PMID 27088801
- Schnabel CA et al. (2003) Pbx1 regulates nephrogenesis and ureteric branching in the developing kidney. Dev Biol. PMID 12591246
- Brunskill EW et al. (2011) Genes that confer the identity of the renin cell. J Am Soc Nephrol. PMID 22034642
- Munro DAD et al. (2019) Macrophages restrict the nephrogenic field and promote endothelial connections during kidney development. Elife. PMID 30758286
- Boyle S et al. (2007) Cited1 and Cited2 are differentially expressed in the developing kidney but are not required for nephrogenesis. Dev Dyn. PMID 17615577
- Wilson SB et al. (2021) The origin and role of the renal stroma. Development. PMID 34553766
- Mugford JW et al. (2008) Osr1 expression demarcates a multi-potent population of intermediate mesoderm that undergoes progressive restriction to an Osr1-dependent nephron progenitor compartment within the mammalian kidney. Dev Biol. PMID 18835385
- Kobayashi A et al. (2008) Six2 defines and regulates a multipotent self-renewing nephron progenitor population throughout mammalian kidney development. Cell Stem Cell. PMID 18682239
- Boyle S et al. (2008) Fate mapping using Cited1-CreERT2 mice demonstrates that the cap mesenchyme contains self-renewing progenitor cells and gives rise exclusively to nephronic epithelia. Dev Biol. PMID 18061157
- Munro DAD et al. (2017) Cycles of vascular plexus formation within the nephrogenic zone of the developing mouse kidney. Sci Rep. PMID 28607473
- Levinson RS et al. (2005) Foxd1-dependent signals control cellularity in the renal capsule, a structure required for normal renal development. Development. PMID 15634693
- Hatini V et al. (1996) Essential role of stromal mesenchyme in kidney morphogenesis revealed by targeted disruption of Winged Helix transcription factor BF-2. Genes Dev. PMID 8666231
- Christians A et al. (2023) Heterozygous variants in the DVL2 interaction region of DACT1 cause CAKUT and features of Townes-Brocks syndrome 2. Hum Genet. PMID 36066768